Organism: Mus musculus

Ligands in cell-cell communication lists:
1. Agtrap (Type-1 angiotensin II receptor-associated protein): listed by CellTalkDB; PMID 11733189
2. Aimp1 (Aminoacyl tRNA synthase complex-interacting multifunctional protein 1): listed by NicheNet v1; predicted
3. Cdh1 (Cadherin-1): listed by NicheNet v1; predicted
4. Igf1 (Insulin-like growth factor 1): listed by NicheNet v1; predicted
5. Itgb1 (Integrin beta-1): listed by NicheNet v1; predicted
6. Ptn (Pleiotrophin): listed by NicheNet v1; predicted
7. Ptprf (Receptor-type tyrosine-protein phosphatase F): listed by NicheNet v1; predicted
8. Ptprm (Receptor-type tyrosine-protein phosphatase mu): listed by NicheNet v1; predicted
9. Ret (Proto-oncogene tyrosine-protein kinase receptor Ret): listed by NicheNet v1; predicted
10. Tnf (Tumor necrosis factor): listed by NicheNet v1; predicted

Receptor: Rack1
Protein name: Small ribosomal subunit protein RACK1